A compound

[Pathways]
* Glucosinolate biosynthesis (map00966)
* Biosynthesis of secondary metabolites (map01110)

The compound described above: (E)-1-(Glutathione-S-yl)-omega-(methylthio)butylhydroximate
KEGG compound C23235
